Pathway: IMP biosynthesis via de novo pathway
Organism: Janthinobacterium sp. (strain Marseille) (Minibacterium massiliensis)

Class: Purine metabolism

Sub-pathway: 5-formamido-1-(5-phospho-D-ribosyl)imidazole-4-carboxamide from 5-amino-1-(5-phospho-D-ribosyl)imidazole-4-carboxamide (10-formyl THF route)
Step 1 of 1: Bifunctional purine biosynthesis protein PurH, gene purH (mma_0308), UniProt A6SUQ1, EC 2.1.2.3, 3.5.4.10
  (6R)-10-formyltetrahydrofolate + 5-amino-1-(5-phospho-beta-D-ribosyl)imidazole-4-carboxamide = 5-formamido-1-(5-phospho-D-ribosyl)imidazole-4-carboxamide + (6S)-5,6,7,8-tetrahydrofolate [RHEA:22192]
  IMP + H2O = 5-formamido-1-(5-phospho-D-ribosyl)imidazole-4-carboxamide [RHEA:18445]
  Evidence for the pathway: by sequence model

Sub-pathway: IMP from 5-formamido-1-(5-phospho-D-ribosyl)imidazole-4-carboxamide
Step 1 of 1: Bifunctional purine biosynthesis protein PurH, gene purH (mma_0308), UniProt A6SUQ1, EC 2.1.2.3, 3.5.4.10
  (6R)-10-formyltetrahydrofolate + 5-amino-1-(5-phospho-beta-D-ribosyl)imidazole-4-carboxamide = 5-formamido-1-(5-phospho-D-ribosyl)imidazole-4-carboxamide + (6S)-5,6,7,8-tetrahydrofolate [RHEA:22192]
  IMP + H2O = 5-formamido-1-(5-phospho-D-ribosyl)imidazole-4-carboxamide [RHEA:18445]
  Evidence for the pathway: by sequence model

Sub-pathway: N(2)-formyl-N(1)-(5-phospho-D-ribosyl)glycinamide from N(1)-(5-phospho-D-ribosyl)glycinamide (formate route)
Step 1 of 1: Formate-dependent phosphoribosylglycinamide formyltransferase, gene purT (mma_1994), UniProt A6SZI7, EC 6.3.1.21
  N(1)-(5-phospho-beta-D-ribosyl)glycinamide + formate + ATP => N(2)-formyl-N(1)-(5-phospho-beta-D-ribosyl)glycinamide + ADP + phosphate + H(+) [RHEA:24829]
  Function: Involved in the de novo purine biosynthesis. Catalyzes the transfer of formate to 5-phospho-ribosyl-glycinamide (GAR), producing 5-phospho-ribosyl-N-formylglycinamide (FGAR). Formate is provided by PurU via hydrolysis of 10-formyl-tetrahydrofolate.
  Evidence for the pathway: by sequence model
